# CDON/BOC/PTCH1
Type: complex
Organism: Homo sapiens
Identifier: SIGNOR-C95
Members: PTCH1, CDON, BOC

Curated causal relations that act on it:
1. BOC (Brother of CDO) is a component of CDON/BOC/PTCH1 (complex).
  Evidence (PMID 21664576; Mus musculus): Secreted Hedgehog (HH) ligands signal through the canonical receptor Patched (PTCH1). However, recent studies implicate three additional HH-binding, cell-surface proteins, GAS1, CDO, and BOC, as putative coreceptors for HH ligands.
2. CDON (Cell adhesion molecule-related/down-regulated by oncogenes) is a component of CDON/BOC/PTCH1 (complex).
  Evidence (PMID 21664576; Mus musculus): Secreted Hedgehog (HH) ligands signal through the canonical receptor Patched (PTCH1). However, recent studies implicate three additional HH-binding, cell-surface proteins, GAS1, CDO, and BOC, as putative coreceptors for HH ligands.
3. PTCH1 (Protein patched homolog 1) is a component of CDON/BOC/PTCH1 (complex).
  Evidence (PMID 21664576; Mus musculus): Secreted Hedgehog (HH) ligands signal through the canonical receptor Patched (PTCH1). However, recent studies implicate three additional HH-binding, cell-surface proteins, GAS1, CDO, and BOC, as putative coreceptors for HH ligands.